MNXR162173: Phospholipase D (18:0/18:3(6Z,9Z,12Z)) (phosphatidylcholine)

Reaction: 1-octadecanoyl-2-6,9,12-octadecatrienoyl-sn-glycerol-3-phosphate + choline = Phosphatidylcholine(18:0/18:3(6Z,9Z,12Z)) + H2O
Not balanced or not checked.

The same reaction in each source database:
- BiGG PLDPC_STC_GLNA_c (Phospholipase D (18:0/18:3(6Z,9Z,12Z)) (phosphatidylcholine)): Choline C5H14NO + H+ + 1-octadecanoyl-2-6,9,12-octadecatrienoyl-sn-glycerol-3-phosphate = H2O H2O + Phosphatidylcholine(18:0/18:3(6Z,9Z,12Z))
